MNXR174615: Mg2+-ATPase

Reaction: H(+) (MNXM1) [side 1] + 1-(9Z-octadecenoyl)-sn-glycero-3-phosphoethanolamine (MNXM32955) [side 2] + ADP (MNXM40333) [side 1] + phosphate (MNXM9) [side 1] = 1-(9Z-octadecenoyl)-sn-glycero-3-phosphoethanolamine (MNXM32955) [side 1] + ATP (MNXM3) [side 1] + H2O (WATER) [side 1]
Mass and charge balanced. Transport between compartments.
Compounds:
- H(+) (MNXM1; mnx:PROTON), H, charge 1, SMILES [H+]
- 1-(9Z-octadecenoyl)-sn-glycero-3-phosphoethanolamine (MNXM32955; chebi:74971), C23H46NO7P, charge 0, SMILES CCCCCCCC/C=C\CCCCCCCC(=O)OC[C@@H](O)COP(=O)([O-])OCC[NH3+]
- ADP (MNXM40333; chebi:456216), C10H12N5O10P2, charge -3, SMILES NC1=NC=NC2=C1N=CN2[C@@H]1O[C@H](COP(=O)([O-])OP(=O)([O-])[O-])[C@@H](O)[C@H]1O
- phosphate (MNXM9; chebi:43474), HO4P, charge -2, SMILES [H]OP(=O)([O-])[O-]
- ATP (MNXM3; chebi:30616), C10H12N5O13P3, charge -4, SMILES NC1=NC=NC2=C1N=CN2[C@@H]1O[C@H](COP(=O)([O-])OP(=O)([O-])OP(=O)([O-])[O-])[C@@H](O)[C@H]1O
- H2O (WATER; mnx:WATER), H2O, charge 0, SMILES [H]O[H]
EC numbers: 3.6.3.1 (Transferred entry: 7.6.2.1)

The same reaction in each source database:
- ModelSEED rxn18288 (Mg2+-ATPase; 3.6.3.1-RXN.ce.metaexp.CPD-8355_CPD-8355; ATP phosphohydrolase (phospholipid-flipping); aminophospholipid-transporting ATPase; flippase; phospholipid-translocating ATPase): H2O [inside] + ATP [inside] + 1-(9Z-octadecenoyl)-sn-glycero-3-phosphoethanolamine [inside] = ADP [inside] + Phosphate [inside] + H+ [inside] + 1-(9Z-octadecenoyl)-sn-glycero-3-phosphoethanolamine [outside]
